Organism: Mus musculus

Ligands in cell-cell communication lists:
Adgrl1 (Adhesion G protein-coupled receptor L1): listed by ConnectomeDB2025; inferred from the human pair; PMID 21724987

Receptor: Tenm2
Protein name: Teneurin-2